Compound: UDP-L-iduronate
KEGG compound C02330

[Properties]
* Formula: C15H22N2O18P2
* Exact mass: 580.0343
* Mol weight: 580.28

[Reactions]
* UDP-glucuronate <=> UDP-L-iduronate (R01387, EC 5.1.3.-)

[Pathways]
* O-Antigen nucleotide sugar biosynthesis (map00541)
* Metabolic pathways (map01100)

[Cross-references]
* PubChem: 5380
* ChEBI: 88243
* J-GLOBAL: J2.390.949I
